SLC9A9 (Homo sapiens): relations recorded in Comparative Toxicogenomics Database
Gene-to-gene relations here were derived automatically, often by joining two papers through a shared chemical. They need not mean that one gene acts on the other.

SLC9A9 has its expression controlled by TGFB1 [PMID 30165855].
SLC9A9 is affected by (-)-demecolcine [PMID 23649840]; 17beta-estradiol [PMID 30165855]; 2,3,7,8-tetrachlorodibenzodioxine [PMID 20106945, 26159488, 33387578]; 4-(N-nitrosomethylamino)-1-(3-pyridyl)butan-1-one [PMID 19038236]; Aflatoxin B2 alpha [PMID 30157460]; CGP 52608 [PMID 28238834]; FR900359 [PMID 37730182]; Lactic Acid [PMID 30851411]; N(alpha)-methyl-L-tryptophan [PMID 31054353]; Vincristine [PMID 23649840]; aflatoxin B1 [PMID 22100608, 30157460]; benzo[a]pyrene [PMID 20064835, 20106945, 30157460]; bisphenol A [PMID 29275510, 31601247]; carbamazepine [PMID 25979313]; cyclosporin A [PMID 20106945]; dexamethasone [PMID 25047013]; doxorubicin [PMID 29803840]; endosulfan [PMID 26159488]; medroxyprogesterone acetate [PMID 20843944]; paracetamol [PMID 29067470]; rotenone [PMID 29955902]; silicon dioxide [PMID 25895662]; sodium dodecyl sulfate [PMID 31734321]; temozolomide [PMID 31758290]; valproic acid [PMID 25979313, 29154799].
SLC9A9 is in a complex with RORA.